Signaling pathways involved in CORM-3-induced HO-1 expression and protected against IL-1Beta-induced cell migration in RBA-1 cells
Heme Oxygenase-1 Induction by Carbon Monoxide Releasing Molecule-3 Suppresses Interleukin-1β-Mediated Neuroinflammation. Chih-Chung Lin, et al. Front Mol Neurosci. 2017;10:387. PMC5701945, F8

Schematic representation of signaling pathways involved in CORM-3-induced HO-1 expression and protected against IL-1β-induced cell migration in RBA-1 cells. CORM-3 activated c-Src/Pyk2/PKCα/p42/p44 MAPK/AP-1 pathway to induce HO-1 expression which suppressed the IL-1β-induced MMP-9 mRNA expression and cell migration.

Text mining of the figure suggests these Homo sapiens genes: FOSL1, JUNB, FOS, SRC, JUND, JUN, MAPK3, MAPK11, MAPK9, MAPK10, MAPK8, MAPK1, MAPK13, MAPK14, FOSB, PTK2B, FOSL2, IL1B, MAPK12, MMP9, PRKCA, HMOX1
